Caption: Schematic representation of the proposed 1-benzylisoquinoline alkaloid biosynthetic pathway in sacred lotus (N. nucifera). The enzymes functionally characterized in this study (NnOMT1 and NnOMT5) are indicated, and detected alkaloids are shown in bold. Asterisk denotes the chiral center in norcoclaurine. Gray arrow, norcoclaurine synthase (NCS); green arrows, 6-O-methyltransferase (6OMT); red arrows, 7-O-methyltransferase (7OMT); blue arrows, 4′-O-methyltransferase (4′OMT); black arrows, N-methyltransferase (NMT).
Paper: Isolation and characterization of two O-methyltransferases involved in benzylisoquinoline alkaloid biosynthesis in sacred lotus (Nelumbo nucifera). Ivette M. Menéndez-Perdomo, et al. J Biol Chem. 2020 Feb 7;295(6):1598-1612. PMC7008365, F1
Pathway figure: Proposed 1-benzylisoquinoline alkaloid biosynthetic pathway in sacred lotus (N
